IRE1 regulon
Candida albicans SC5314, YEASTRACT+

Systematic name: C1_07970C_A
Product: bifunctional endoribonuclease/protein kinase
Targets: 224 genes: 0 with DNA binding evidence, 224 with expression evidence, 0 with both
Sign: positive means that the factor raises the gene's expression

Microarray analysis - WT vs TF Deletion (indirect evidence; PMID 22359502). Strain DAY185. Condition: Grown from overnight YPD cultures and inoculated into 50 ml Spider medium at OD 0.2 for 8 hours at 37°C with 220-rpm agitation. Transcription factor gene deletion. Genes positively regulated (66):
ACE2, ADH1, ADH5, ALS1, ALS3, ALS4, ASH1, C1_05160C_A, C1_08350C_A, C1_11320C_A, C1_11850W_A, CWP419, C2_07630C_A, C3_00170C_A, C3_01540W_A, C6_03370W_A, C7_01510W_A, CHT2, CHT3, CPH2, CR_01440C_A, ECE1, EFG1, ENG1, ERG1,
FGR41, GAL1, GLK1, GNP1, HGT6, HSP104, HTA2, HWP1, HYR1, IFD6, IFE2, IHD1, KIP4, PES1, PFK1, PFK2, PGA34, PGA38, PGA4, PGA48, PGA53, PGA7, PHO89, PIL1, PMT1,
PMT4, PRA1, RBT5, RNR22, SCW11, SGA1, SOD6, STF2, TEC1, TYE7, UCF1, XYL2, YHB1, ZRT101, ZRT2, ZSF1

Microarray analysis - WT vs TF Deletion (indirect evidence; PMID 22359502). Strain DAY185. Condition: Grown from overnight YPD cultures and inoculated into 50 ml Spider medium at OD 0.2 for 8 hours at 37°C with 220-rpm agitation. Transcription factor gene deletion. Genes negatively regulated (158):
AGP2, ALS2, ALS6, ALS7, ALS9, AOX1, ARO8, ARO9, BCR1, C1_08610C_A, C1_11270W_A, C1_12910W_A, C2_00750W_A, C2_00940W_A, ZRT3, C2_08990C_A, C3_06860C_A, C3_07350W_A, C4_00680W_A, C4_00860C_A, C4_01340W_A, C4_03130W_A, C4_04250W_A, C5_00040C_A, C5_03510C_A,
C5_05210W_A, C6_00080C_A, C6_02200C_A, C6_04100W_A, C6_04420W_A, C7_00310C_A, C7_04320W_A, CAP1, CAS5, CBK1, CDR1, CDR2, CHT1, CNB1, CPH1, CRH11, CRZ1, CRZ2, GPI15, CR_10310W_A, CSA2, CSH1, CZF1, DCW1, DDR48,
DFG5, EAP1, ECM33, ECM331, ERG25, ERG6, EXG2, FAV2, FBP1, FDH1, FGR23, FGR6-4, FLO9, GCA2, GCN4, GIN4, GPD1, GPI19, GPI2, GPI8, GSC1, GSL1, HGT12, HOG1, HSP90,
IFF4, IFF5, IFF6, IFF8, IRE1, KGD1, KRE1, MDR1, MET10, MID1, MKC1, PBR1, PCK1, PEP12, PGA1, PGA11, PGA13, PGA17, PGA22, PGA23, PGA26, PGA27, PGA28, PGA31, PGA33,
PGA37, PGA39, PGA41, PGA43, PGA44, PGA45, PGA5, PGA52, PGA54, PGA57, PGA58, PGA6, PGA60, PGA62, PHR1, PHR2, PIN3, PIR1, PLB3, RBD1, RBR1, RBR2, RBR3, RBT1, RCT1,
RLM1, RME1, SAP1, SAP10, SAP2, SAP3, SAP4, SAP6, SAP8, SAP9, SMF3, SNF5, SOD4, SPT14, SSK1, SSK2, SSR1, STP4, SYN8, TOR1, TPK1, TPO3, TRR1, TRX1, TUP1,
UGP1, UPC2, UTR2, VPS17, YAK1, ZCF28, ZCF8, ZFU2
